DTYMK (Homo sapiens): relations recorded in Comparative Toxicogenomics Database
Pathway Commons computed the links between genes from records about chemicals. Many just mean that two genes share a chemical or a treatment in the cited papers.

DTYMK controls consumption of zidovudine [PMID 17375075].
DTYMK controls expression of DNM1L [PMID 28683400]; MFF [PMID 28683400]; OPA1 [PMID 28683400].
DTYMK has its expression controlled by FGF2 [PMID 37664457]; NOG [PMID 27188386]; TP53 [PMID 15016801].
DTYMK has its state changed by AQP7 [PMID 11972053, 32406909]; AQP9 [PMID 11972053, 19341753, 32406909]; AS3MT [PMID 28537708, 32406909]; CTSL [PMID 23968587, 32406909]; GSTO1 [PMID 16930657, 32406909]; PNP [PMID 12928150, 19248796, 32406909]; SLCO1B1 [PMID 16479312, 32406909].
DTYMK is affected by (-)-epigallocatechin 3-gallate [PMID 18851785]; 17beta-estradiol [PMID 16474171, 20823114, 32145629]; 2,2',4,4',5,5'-hexachlorobiphenyl [PMID 20638727]; 5-fluorouracil [PMID 15109396]; Bisphenol B [PMID 34186270]; CH-223191 [PMID 28655636]; Copper [PMID 20971185]; Nicotine [PMID 16949557]; all-trans-retinoic acid [PMID 33167477]; arsenite(3-) [PMID 32406909]; benzo[a]pyrene [PMID 27901495]; bisphenol A [PMID 16474171, 21786754, 25181051, 29275510, 30248606, 30903817 and 4 more]; bucladesine [PMID 20823114]; cadmium atom [PMID 21120746, 23256528]; calcitriol [PMID 21592394]; carbamazepine [PMID 24752500]; cisplatin [PMID 21858171, 27594783]; cobalt dichloride [PMID 19376846]; copper(II) sulfate [PMID 19549813]; cyclosporin A [PMID 20106945, 25562108]; diclofenac [PMID 24752500]; dorsomorphin [PMID 27188386]; genistein [PMID 16474171]; geraniol [PMID 27683099]; ivermectin [PMID 32959892].
DTYMK is affected by leflunomide [PMID 28988120]; medroxyprogesterone acetate [PMID 20823114]; paracetamol [PMID 17585979, 22230336, 33387578]; perfluorooctanoic acid [PMID 36326898]; phenobarbital [PMID 19159669]; piroxicam [PMID 21858171]; polychlorobiphenyl [PMID 16474171]; sodium arsenite [PMID 29361514, 33939924, 34032870]; sunitinib [PMID 31533062]; testosterone [PMID 21592394]; troglitazone [PMID 19140230]; uranium atom [PMID 15672453]; urethane [PMID 28818685]; valproic acid [PMID 26272509, 27188386].
DTYMK is in a complex with CAPRIN1; G3BP1.